# HTCS_Hya - Bacteroidaceae

Organism: Bacteroidaceae
Source: RegPrecise 3
Regulator type: Transcription factor
Genomes: Bacteroides thetaiotaomicron VPI-5482 (6 genes); Bacteroides ovatus ATCC 8483 (4 genes); Bacteroides uniformis ATCC 8492 (2 genes); Bacteroides stercoris ATCC 43183 (6 genes); Bacteroides eggerthii DSM 20697 (3 genes); Bacteroides plebeius DSM 17135 (5 genes); Bacteroides cellulosilyticus DSM 14838 (4 genes)
Most common sites: TGTATTATTTT-(10)-TGAATAATTCT, TGGACTATTTT-(10)-TGTACATTCCT, TGTACTATTTT-(10)-TGTACATTCCT, TGTATGATTTT-(10)-TGAATAATTCT, TGTACGAATTC-(10)-CGAACTATTAA, TGTACAATATC-(10)-CGGACAATTAG

Regulated gene orthologs, most conserved first:
- susC_Hya-1 (TonB-dependent outer membrane transporter of hyaluronan oligomers): 6 of 7 genomes (BT3332, BACOVA_01998, BACSTE_02277, BACEGG_03393, BACPLE_00367, BACCELL_01637)
- susD_Hya-1 (Outer membrane polysaccharide binding protein for hyaluronan oligomers): 6 of 7 genomes (BT3331, BACOVA_01999, BACSTE_02278, BACEGG_03392, BACPLE_00366, BACCELL_01638)
- hyaS (Arylsulfatase C (EC 3.1.6.1)): 5 of 7 genomes (BT3333, BACOVA_01997, BACSTE_02459, BACEGG_03395, BACCELL_01636)
- hyaG (Endoglucanase (EC 3.2.1.4)): 3 of 7 genomes (BT3330, BACOVA_02000, BACPLE_00365)
- hyaL (Pectate lyase (EC 4.2.2.2)): 2 of 7 genomes (BT3329, BACPLE_00364)
- susC_Nan-6 (TonB-dependent outer membrane transporter of sialic acid oligomers): 2 of 7 genomes (BACUNI_01022, BACSTE_02458)
- susD_Nan-6 (Outer membrane polysaccharide binding protein for sialic acid oligomers): 2 of 7 genomes (BACUNI_01023, BACSTE_02457)
- csuB (Chondroitin sulfate ABC exolyase): 2 of 7 genomes (BACSTE_02279, BACCELL_01639)
- hyaB (Hyaluronate lyase (EC 4.2.2.19)): 1 of 7 genomes (BT3328)
- BACPLE_00363 (Predicted envelope glycoprotein): 1 of 7 genomes (BACPLE_00363)

Biological process: Hyaluronan utilization; Chondroitin sulphate utilization
Effector: Hyaluronan; Chondroitin sulphate
Regulator family: [Other]
